Reaction: 7 Isopentenyl diphosphate + trans,trans,cis-Geranylgeranyl diphosphate <-> 7 Diphosphate + di-trans,poly-cis-Undecaprenyl diphosphate (SABIO-RK)